Heptachlor
Danio rerio, Comparative Toxicogenomics Database, MeSH D006533

Heptachlor results in increased expression of mRNA:
- cyp19a1b (PMID 19887024)
- vtg1 (PMID 22351617)
